MNXR195694: R02713

Reaction: 4-Methylene-2-oxoglutarate (MNXM1369195) = 4-methylene-L-glutamate (MNXM2086)
Not balanced or not checked.

The same reaction in each source database:
- ModelSEED rxn01958 (R02713): 4-Methylene-L-glutamate = 4-Methylene-2-oxoglutarate
